Pathway: Glycan biosynthesis
Organism: Arabidopsis thaliana (Mouse-ear cress)

Class: Glycan biosynthesis

Member: Protein MANNAN SYNTHESIS-RELATED 1, gene MSR1 (At3g21190), UniProt Q9LU40, EC 2.4.1.-
  Location: Golgi apparatus membrane; Single-pass type II membrane protein
  Function: Glycosyltransferase involved in mannan biosynthesis.
  Evidence for the pathway: curator inference
Member: Protein MANNAN SYNTHESIS-RELATED 2, gene MSR2 (At1g51630), UniProt Q0WPA5, EC 2.4.1.-
  Location: Golgi apparatus membrane; Single-pass type II membrane protein
  Function: Glycosyltransferase involved in mannan biosynthesis.
  Evidence for the pathway: curator inference
